methanol and methylamine oxidation to formaldehyde

Organisms with evidence: Methylorubrum extorquens AM1, Methylobacterium organophilum, Paracoccus denitrificans, Paracoccus versutus, Methylophilus methylotrophus W3A1
Source: MetaCyc
The source copy stores no step order; order and directions below are inferred from shared metabolites.

Steps:
1. methanol + 2 oxidized cytochrome cL => formaldehyde + 2 reduced cytochrome cL + 2 H+ (EC 1.1.2.7, 1.1.2.e; RXN-2861)
   enzyme: methanol dehydrogenase [Methylobacterium extorquens], encoded by mxaF (MexAM1_META1p4538) + mxaI (MexAM1_META1p4535); cofactors: Ca2+, pyrroloquinoline quinone; located in periplasm (sensu Gram-negative Bacteria)
   enzyme: methanol dehydrogenase [Methylobacterium organophilum], encoded by mxaF (P15279); cofactors: Ca2+, pyrroloquinoline quinone
   enzyme: methanol dehydrogenase [Paracoccus denitrificans], encoded by mxaF (P12293) + moxI (P29898); cofactors: pyrroloquinoline quinone; activated by Ca2+ (allosteric)
   enzyme: methanol dehydrogenase [Methylobacterium organophilum], encoded by mxaI
2. methylamine + H2O + 2 oxidized amicyanin => formaldehyde + ammonium + 2 reduced amicyanin + 2 H+ (EC 1.4.9.1; RXN-2841)
   enzyme: methylamine dehydrogenase [Paracoccus versutus], encoded by madA (P23006) + madB (P22641); cofactors: tryptophan tryptophylquinone; inhibited by semicarbazide; located in periplasm (sensu Gram-negative Bacteria)
   enzyme: methylamine dehydrogenase [Methylophilus methylotrophus], encoded by mauB (Q59542) + mauA (Q59543); cofactors: tryptophan tryptophylquinone; inhibited by hydroxylamine, hydrazine, semicarbazide
   enzyme: methylamine dehydrogenase, gene not recorded (protein methylamine dehydrogenase large subunit + methylamine dehydrogenase small subunit); cofactors: tryptophan tryptophylquinone; inhibited by cuprizone, semicarbazide, isoniazid, Hg2+
   enzyme: methylamine dehydrogenase [Methylobacterium extorquens], encoded by mauB (MexAM1_META1p2770) + mauA (MexAM1_META1p2773); cofactors: tryptophan tryptophylquinone
   enzyme: methylamine dehydrogenase [Paracoccus denitrificans], encoded by mauB (P29894) + mauA (P22619); cofactors: tryptophan tryptophylquinone; inhibited by cuprizone, isoniazid, semicarbazide, Hg2+; located in periplasm (sensu Gram-negative Bacteria)

Genes (7): mxaF, mxaI, moxI, madA, madB, mauB, mauA

Identifier: PWY-1701
Synonyms: methylotrophy
Pathway class: Methanol Oxidation
Expected taxonomic range: Pseudomonadota
